Caption: APJ downstream signaling pathway for Ca2+ dependent positive inotropic effect (PIE). APJ activation by apelin also induces PIE that accompanies increased Ca2+ transient through Gαq-dependent NCX activation (red arrows). Positive lusitropic effect (increased velocity of myocardial relaxation) is also induced via PKC-directed phosphorylation of SERCA.
Paper: Stretch-Induced Biased Signaling in Angiotensin II Type 1 and Apelin Receptors for the Mediation of Cardiac Contractility and Hypertrophy. Kinya Seo, et al. Front Physiol. 2020;11:181. PMC7082839, F6
Pathway figure: APJ downstream signaling pathway for Ca2+ dependent positive inotropic effect (PIE)
